ALT2 (SGD:S000002518)
Organism: Saccharomyces cerevisiae S288C
Type: Gene Ontology causal activity model

Annotated activities:
- ALT2 has no recorded biological process [GO_REF:0000015]
- ALT2 has transaminase activity [PMID 10592175]
Other statements:
- ALT2 (located in cytoplasm) [PMID 14562095]
- ALT2 (located in nucleus) [PMID 14562095]